3-phenylpropanoate degradation in Rhodococcus rhodochrous

Class: Aromatic compound metabolism

Member: 2,3-dihydroxyphenylpropionate/2,3-dihydroxicinnamic acid 1,2-dioxygenase, gene mhpB, UniProt Q762H5, EC 1.13.11.16
  3-(2,3-dihydroxyphenyl)propanoate + O2 = (2Z,4E)-2-hydroxy-6-oxonona-2,4-dienedioate + H(+) [RHEA:23840]
  (2E)-3-(2,3-dihydroxyphenyl)prop-2-enoate + O2 = (2Z,4E,7E)-2-hydroxy-6-oxonona-2,4,7-trienedioate + H(+) [RHEA:25054]
  Cofactors: Fe(2+)
  Evidence for the pathway: by sequence model
